Organism: Homo sapiens
Source: DisGeNet, disease

Members (3):
1. FBLN5, LEPR, RPGR

Category: Upper Respiratory Infections